molybdenum cofactor guanylyltransferase
Rhea reaction RHEA:34243

Enzyme classification: EC 2.7.7.77, molybdenum cofactor guanylyltransferase
Equation: Mo-molybdopterin + GTP + H(+) = Mo-molybdopterin guanine dinucleotide + diphosphate
Left side:
- Mo-molybdopterin [Mo(VI)O2(OH)-molybdopterin cofactor(4−)]: CHEBI:71302; formula C10H10MoN5O9PS2, charge -4; SMILES Nc1nc2c(c(=O)[nH]1)N[C@H]1C3=C(S[Mo-](=O)(=O)([O-])S3)[C@@H](COP(=O)([O-])[O-])O[C@H]1N2
- GTP [GTP(4−)]: CHEBI:37565; formula C10H12N5O14P3, charge -4; SMILES Nc1nc2c(ncn2[C@@H]2O[C@H](COP(=O)([O-])OP(=O)([O-])OP(=O)([O-])[O-])[C@@H](O)[C@H]2O)c(=O)[nH]1
- H(+) [hydron]: CHEBI:15378; formula H, charge 1; SMILES [H+]
Right side:
- Mo-molybdopterin guanine dinucleotide [Mo(VI)-molybdopterin guanine dinucleotide(4−)]: CHEBI:71310; formula C20H22MoN10O16P2S2, charge -4; SMILES Nc1nc2c(c(=O)[nH]1)N[C@H]1C3=C(S[Mo-](=O)(=O)([O-])S3)[C@@H](COP(=O)([O-])OP(=O)([O-])OC[C@H]3O[C@@H](n4cnc5c(=O)[nH]c(N)nc54)[C@H](O)[C@@H]3O)O[C@H]1N2
- diphosphate [diphosphate(3−)]: CHEBI:33019; formula HO7P2, charge -3; SMILES O=P([O-])([O-])OP(=O)([O-])O
Reaction SMILES (left to right): [H][C@@]12NC3=C(N=C(N)NC3=O)N[C@]1([H])O[C@H](COP(=O)([O-])[O-])C1=C2S[Mo-](=O)(=O)([O-])S1.NC1=NC2=C(N=CN2[C@@H]2O[C@H](COP(=O)([O-])OP(=O)([O-])OP(=O)([O-])[O-])[C@@H](O)[C@H]2O)C(=O)N1.[H+]>>[H][C@@]12NC3=C(N=C(N)NC3=O)N[C@]1([H])O[C@H](COP(=O)([O-])OP(=O)([O-])OC[C@H]1O[C@@H](N3/C=N\C4=C3N=C(N)NC4=O)[C@H](O)[C@@H]1O)C1=C2S[Mo-](=O)(=O)([O-])S1.O=P([O-])([O-])OP(=O)([O-])O
Status: approved, chemically balanced.
Gene Ontology function: GO:0061603 molybdenum cofactor guanylyltransferase activity
Cross-references: EcoCyc RXN0-262; MetaCyc RXN0-262; KEGG R11581

Enzymes curated in Swiss-Prot (211 proteins, 211 organisms):
- Escherichia coli (strain K12): mobA, Molybdenum cofactor guanylyltransferase (P32173; experimental; PMID:10978348, PMID:21081498)
- Acidiphilium cryptum (strain JF-5): mobA, Molybdenum cofactor guanylyltransferase (A5FZ90; by sequence model)
- Acidovorax ebreus (strain TPSY) (Diaphorobacter sp. (strain TPSY)): mobA, Molybdenum cofactor guanylyltransferase (B9MA54; by sequence model)
- Acidovorax sp. (strain JS42): mobA, Molybdenum cofactor guanylyltransferase (A1W6R1; by sequence model)
- Acinetobacter baumannii (strain ACICU): mobA, Molybdenum cofactor guanylyltransferase (B2I3G6; by sequence model)
- Acinetobacter baumannii (strain ATCC 17978 / DSM 105126 / CIP 53.77 / LMG 1025 / NCDC KC755 / 5377): mobA, Molybdenum cofactor guanylyltransferase (A3M684; by sequence model)
- Agrobacterium fabrum (strain C58 / ATCC 33970) (Agrobacterium tumefaciens (strain C58)): mobA, Molybdenum cofactor guanylyltransferase (Q8UEQ7; by sequence model)
- Albidiferax ferrireducens (strain ATCC BAA-621 / DSM 15236 / T118) (Rhodoferax ferrireducens): mobA, Molybdenum cofactor guanylyltransferase (Q21YF3; by sequence model)
- Aliivibrio fischeri (strain ATCC 700601 / ES114) (Vibrio fischeri): mobA, Molybdenum cofactor guanylyltransferase (Q5E4Z6; by sequence model)
- Aliivibrio fischeri (strain MJ11) (Vibrio fischeri): mobA, Molybdenum cofactor guanylyltransferase (B5FEE3; by sequence model)
- Aliivibrio salmonicida (strain LFI1238) (Vibrio salmonicida (strain LFI1238)): mobA, Molybdenum cofactor guanylyltransferase (B6EKR0; by sequence model)
- Aquifex aeolicus (strain VF5): mobA, Probable molybdenum cofactor guanylyltransferase (O67413; by sequence model)
- Bacillus anthracis: mobA, Probable molybdenum cofactor guanylyltransferase (Q81KI4; by sequence model)
- Bacillus anthracis (strain A0248): mobA, Probable molybdenum cofactor guanylyltransferase (C3PCC0; by sequence model)
- Bacillus anthracis (strain CDC 684 / NRRL 3495): mobA, Probable molybdenum cofactor guanylyltransferase (C3LAZ5; by sequence model)
- Bacillus cereus (strain 03BB102): mobA, Probable molybdenum cofactor guanylyltransferase (C1EW31; by sequence model)
- Bacillus cereus (strain AH187): mobA, Probable molybdenum cofactor guanylyltransferase (B7HSV1; by sequence model)
- Bacillus cereus (strain AH820): mobA, Probable molybdenum cofactor guanylyltransferase (B7JT28; by sequence model)
- Bacillus cereus (strain ATCC 10987 / NRS 248): mobA, Probable molybdenum cofactor guanylyltransferase (Q72YW2; by sequence model)
- Bacillus cereus (strain ATCC 14579 / DSM 31 / CCUG 7414 / JCM 2152 / NBRC 15305 / NCIMB 9373 / NCTC 2599 / NRRL B-3711): mobA, Probable molybdenum cofactor guanylyltransferase (Q816R1; by sequence model)
- Bacillus cereus (strain B4264): mobA, Probable molybdenum cofactor guanylyltransferase (B7H9C3; by sequence model)
- Bacillus cereus (strain G9842): mobA, Probable molybdenum cofactor guanylyltransferase (B7IL24; by sequence model)
- Bacillus cereus (strain Q1): mobA, Probable molybdenum cofactor guanylyltransferase (B9J1G5; by sequence model)
- Bacillus cereus (strain ZK / E33L): mobA, Probable molybdenum cofactor guanylyltransferase (Q632S8; by sequence model)
- Bacillus cytotoxicus (strain DSM 22905 / CIP 110041 / 391-98 / NVH 391-98): mobA, Probable molybdenum cofactor guanylyltransferase (A7GU36; by sequence model)
- Bacillus licheniformis (strain ATCC 14580 / DSM 13 / JCM 2505 / CCUG 7422 / NBRC 12200 / NCIMB 9375 / NCTC 10341 / NRRL NRS-1264 / Gibson 46): mobA, Probable molybdenum cofactor guanylyltransferase (Q65K78; by sequence model)
- Bacillus mycoides (strain KBAB4) (Bacillus weihenstephanensis): mobA, Probable molybdenum cofactor guanylyltransferase (A9VLC2; by sequence model)
- Bacillus pumilus (strain SAFR-032): mobA, Probable molybdenum cofactor guanylyltransferase (A8FCN9; by sequence model)
- Bacillus subtilis (strain 168): mobA, Probable molybdenum cofactor guanylyltransferase (O31701; by sequence model)
- Bacillus thuringiensis (strain Al Hakam): mobA, Probable molybdenum cofactor guanylyltransferase (A0RJZ5; by sequence model)
- Bacillus thuringiensis subsp. konkukian (strain 97-27): mobA, Probable molybdenum cofactor guanylyltransferase (Q6HCB8; by sequence model)
- Bacillus velezensis (strain DSM 23117 / BGSC 10A6 / LMG 26770 / FZB42) (Bacillus amyloliquefaciens subsp. plantarum): mobA, Probable molybdenum cofactor guanylyltransferase (A7Z439; by sequence model)
- Bordetella pertussis (strain Tohama I / ATCC BAA-589 / NCTC 13251): mobA, Molybdenum cofactor guanylyltransferase (Q7VY88; by sequence model)
- Bordetella petrii (strain ATCC BAA-461 / DSM 12804 / CCUG 43448 / CIP 107267 / Se-1111R): mobA, Molybdenum cofactor guanylyltransferase (A9IFD9; by sequence model)
- Bradyrhizobium sp. (strain ORS 278): mobA, Molybdenum cofactor guanylyltransferase (A4Z027; by sequence model)
- Brucella abortus (strain 2308): mobA, Molybdenum cofactor guanylyltransferase (Q2YNR6; by sequence model)
- Brucella abortus (strain S19): mobA, Molybdenum cofactor guanylyltransferase (B2S5I0; by sequence model)
- Brucella abortus biovar 1 (strain 9-941): mobA, Molybdenum cofactor guanylyltransferase (Q57DG4; by sequence model)
- Brucella melitensis biotype 1 (strain ATCC 23456 / CCUG 17765 / NCTC 10094 / 16M): mobA, Molybdenum cofactor guanylyltransferase (Q8YGY5; by sequence model)
- Brucella melitensis biotype 2 (strain ATCC 23457): mobA, Molybdenum cofactor guanylyltransferase (C0RIT3; by sequence model)
- Brucella ovis (strain ATCC 25840 / 63/290 / NCTC 10512): mobA, Molybdenum cofactor guanylyltransferase (A5VQC8; by sequence model)
- Brucella suis (strain ATCC 23445 / NCTC 10510): mobA, Molybdenum cofactor guanylyltransferase (B0CLS9; by sequence model)
- Brucella suis biovar 1 (strain 1330): mobA, Molybdenum cofactor guanylyltransferase (Q8G0X5; by sequence model)
- Burkholderia ambifaria (strain ATCC BAA-244 / DSM 16087 / CCUG 44356 / LMG 19182 / AMMD) (Burkholderia cepacia (strain AMMD)): mobA, Molybdenum cofactor guanylyltransferase (Q0BH30; by sequence model)
- Burkholderia ambifaria (strain MC40-6): mobA, Molybdenum cofactor guanylyltransferase (B1YVJ8; by sequence model)
- Burkholderia cenocepacia (strain HI2424): mobA, Molybdenum cofactor guanylyltransferase (A0K5T4; by sequence model)
- Burkholderia lata (strain ATCC 17760 / DSM 23089 / LMG 22485 / NCIMB 9086 / R18194 / 383): mobA, Molybdenum cofactor guanylyltransferase (Q39I98; by sequence model)
- Burkholderia orbicola (strain AU 1054): mobA, Molybdenum cofactor guanylyltransferase (Q1BXW6; by sequence model)
- Burkholderia orbicola (strain MC0-3): mobA, Molybdenum cofactor guanylyltransferase (B1JY88; by sequence model)
- Burkholderia vietnamiensis (strain G4 / LMG 22486) (Burkholderia cepacia (strain R1808)): mobA, Molybdenum cofactor guanylyltransferase (A4JCN6; by sequence model)
- Campylobacter jejuni (strain RM1221): mobA, Molybdenum cofactor guanylyltransferase (Q5HT61; by sequence model)
- Campylobacter jejuni subsp. doylei (strain ATCC BAA-1458 / RM4099 / 269.97): mobA, Molybdenum cofactor guanylyltransferase (A7H239; by sequence model)
- Campylobacter jejuni subsp. jejuni serotype O:2 (strain ATCC 700819 / NCTC 11168): mobA, Molybdenum cofactor guanylyltransferase (Q9PMU9; by sequence model)
- Campylobacter jejuni subsp. jejuni serotype O:23/36 (strain 81-176): mobA, Molybdenum cofactor guanylyltransferase (A1W0W6; by sequence model)
- Campylobacter jejuni subsp. jejuni serotype O:6 (strain 81116 / NCTC 11828): mobA, Molybdenum cofactor guanylyltransferase (A8FN28; by sequence model)
- Carboxydothermus hydrogenoformans (strain ATCC BAA-161 / DSM 6008 / Z-2901): mobA, Probable molybdenum cofactor guanylyltransferase (Q3ADR7; by sequence model)
- Cereibacter sphaeroides (Rhodobacter sphaeroides): mobA, Molybdenum cofactor guanylyltransferase (P95645; by sequence model)
- Cereibacter sphaeroides (strain ATCC 17023 / DSM 158 / JCM 6121 / CCUG 31486 / LMG 2827 / NBRC 12203 / NCIMB 8253 / ATH 2.4.1.) (Rhodobacter sphaeroides): mobA, Molybdenum cofactor guanylyltransferase (Q3IZX0; by sequence model)
- Cereibacter sphaeroides (strain ATCC 17029 / ATH 2.4.9) (Rhodobacter sphaeroides): mobA, Molybdenum cofactor guanylyltransferase (A3PMC8; by sequence model)
- Chelativorans sp. (strain BNC1): mobA, Molybdenum cofactor guanylyltransferase (Q11FK9; by sequence model)
- Chloroflexus aggregans (strain MD-66 / DSM 9485): mobA, Probable molybdenum cofactor guanylyltransferase (B8G8K0; by sequence model)
- Clostridium perfringens (strain 13 / Type A): mobA, Probable molybdenum cofactor guanylyltransferase (Q9WX94; by sequence model)
- Clostridium perfringens (strain ATCC 13124 / DSM 756 / JCM 1290 / NCIMB 6125 / NCTC 8237 / Type A): mobA, Probable molybdenum cofactor guanylyltransferase (Q0TPG4; by sequence model)
- Clostridium perfringens (strain SM101 / Type A): mobA, Probable molybdenum cofactor guanylyltransferase (Q0SS30; by sequence model)
- Cupriavidus metallidurans (strain ATCC 43123 / DSM 2839 / NBRC 102507 / CH34) (Ralstonia metallidurans): mobA, Molybdenum cofactor guanylyltransferase (Q1LKK7; by sequence model)
- Cupriavidus necator (strain ATCC 17699 / DSM 428 / KCTC 22496 / NCIMB 10442 / H16 / Stanier 337) (Ralstonia eutropha): mobA, Molybdenum cofactor guanylyltransferase (Q0K8K6; by sequence model)
- Cupriavidus pinatubonensis (strain JMP 134 / LMG 1197) (Cupriavidus necator (strain JMP 134)): mobA, Molybdenum cofactor guanylyltransferase (Q46YZ3; by sequence model)
- Cupriavidus taiwanensis (strain DSM 17343 / BCRC 17206 / CCUG 44338 / CIP 107171 / LMG 19424 / R1) (Ralstonia taiwanensis (strain LMG 19424)): mobA, Molybdenum cofactor guanylyltransferase (B3R5L0; by sequence model)
- Deinococcus radiodurans (strain ATCC 13939 / DSM 20539 / JCM 16871 / CCUG 27074 / LMG 4051 / NBRC 15346 / NCIMB 9279 / VKM B-1422 / R1): mobA, Probable molybdenum cofactor guanylyltransferase (Q9RWM1; by sequence model)
- Desulfosudis oleivorans (strain DSM 6200 / JCM 39069 / Hxd3) (Desulfococcus oleovorans): mobA, Molybdenum cofactor guanylyltransferase (A9A059; by sequence model)
- Ectopseudomonas mendocina (strain ymp) (Pseudomonas mendocina): mobA, Molybdenum cofactor guanylyltransferase (A4XT41; by sequence model)
- Escherichia coli O157:H7: mobA, Molybdenum cofactor guanylyltransferase (P58221; by sequence model)
- Escherichia coli O6:H1 (strain CFT073 / ATCC 700928 / UPEC): mobA, Molybdenum cofactor guanylyltransferase (Q8FBH7; by sequence model)
- Flavobacterium johnsoniae (strain ATCC 17061 / DSM 2064 / JCM 8514 / BCRC 14874 / CCUG 350202 / NBRC 14942 / NCIMB 11054 / UW101) (Cytophaga johnsonae): mobA, Probable molybdenum cofactor guanylyltransferase (A5FAX4; by sequence model)
- Geobacillus sp. (strain WCH70): mobA, Probable molybdenum cofactor guanylyltransferase (C5D754; by sequence model)
- Haemophilus influenzae (strain 86-028NP): mobA, Molybdenum cofactor guanylyltransferase (Q4QM57; by sequence model)
- Haemophilus influenzae (strain ATCC 51907 / DSM 11121 / KW20 / Rd): mobA, Molybdenum cofactor guanylyltransferase (P44899; by sequence model)
- Halalkalibacterium halodurans (strain ATCC BAA-125 / DSM 18197 / FERM 7344 / JCM 9153 / C-125) (Bacillus halodurans): mobA, Probable molybdenum cofactor guanylyltransferase (Q9K8I9; by sequence model)
- Haloferax mediterranei (strain ATCC 33500 / DSM 1411 / JCM 8866 / NBRC 14739 / NCIMB 2177 / R-4) (Halobacterium mediterranei): nasC, Probable molybdenum cofactor guanylyltransferase (I3R636)
- Helicobacter pylori (strain ATCC 700392 / 26695) (Campylobacter pylori): mobA, Molybdenum cofactor guanylyltransferase (P56415; by sequence model)
- Helicobacter pylori (strain DSM 105292 / G27): mobA, Molybdenum cofactor guanylyltransferase (B5Z7D2; by sequence model)
- Helicobacter pylori (strain HPAG1): mobA, Molybdenum cofactor guanylyltransferase (Q1CTA1; by sequence model)
- Helicobacter pylori (strain J99 / ATCC 700824) (Campylobacter pylori J99): mobA, Molybdenum cofactor guanylyltransferase (Q9ZL74; by sequence model)
- Helicobacter pylori (strain P12): mobA, Molybdenum cofactor guanylyltransferase (B6JM02; by sequence model)
- Histophilus somni (strain 129Pt) (Haemophilus somnus): mobA, Molybdenum cofactor guanylyltransferase (Q0I1I3; by sequence model)
- Histophilus somni (strain 2336) (Haemophilus somnus): mobA, Molybdenum cofactor guanylyltransferase (B0UVP3; by sequence model)
- Hydrogenobaculum sp. (strain Y04AAS1): mobA, Probable molybdenum cofactor guanylyltransferase (B4U6K0; by sequence model)
- Leptothrix cholodnii (strain ATCC 51168 / LMG 8142 / SP-6) (Leptothrix discophora (strain SP-6)): mobA, Molybdenum cofactor guanylyltransferase (B1Y5U2; by sequence model)
- Mannheimia succiniciproducens (strain KCTC 0769BP / MBEL55E): mobA, Molybdenum cofactor guanylyltransferase (Q65QU6; by sequence model)
- Mesorhizobium japonicum (strain LMG 29417 / CECT 9101 / MAFF 303099) (Mesorhizobium loti (strain MAFF 303099)): mobA, Molybdenum cofactor guanylyltransferase (Q98MK2; by sequence model)
- Methanocaldococcus jannaschii (strain ATCC 43067 / DSM 2661 / JAL-1 / JCM 10045 / NBRC 100440) (Methanococcus jannaschii): mobA, Probable molybdenum cofactor guanylyltransferase (Q59057; by sequence model)
- Methanosarcina acetivorans (strain ATCC 35395 / DSM 2834 / JCM 12185 / C2A): mobA, Probable molybdenum cofactor guanylyltransferase (Q8TPD6; by sequence model)
- Methanosarcina mazei (strain ATCC BAA-159 / DSM 3647 / Goe1 / Go1 / JCM 11833 / OCM 88) (Methanosarcina frisia): mobA, Probable molybdenum cofactor guanylyltransferase (Q8PTC3; by sequence model)
- Methanothermobacter thermautotrophicus (strain ATCC 29096 / DSM 1053 / JCM 10044 / NBRC 100330 / Delta H) (Methanobacterium thermoautotrophicum): mobA, Probable molybdenum cofactor guanylyltransferase (O26246; by sequence model)
- Methylibium petroleiphilum (strain ATCC BAA-1232 / LMG 22953 / PM1): mobA, Molybdenum cofactor guanylyltransferase (A2SIT7; by sequence model)
- Mycobacterium avium (strain 104): mobA, Probable molybdenum cofactor guanylyltransferase (A0QDF8; by sequence model)
- Mycobacterium bovis (strain ATCC BAA-935 / AF2122/97): mobA, Probable molybdenum cofactor guanylyltransferase (P65403; by sequence model)
- Mycobacterium bovis (strain BCG / Pasteur 1173P2): mobA, Probable molybdenum cofactor guanylyltransferase (A1KLE9; by sequence model)
- Mycobacterium bovis (strain BCG / Tokyo 172 / ATCC 35737 / TMC 1019): mobA, Probable molybdenum cofactor guanylyltransferase (C1AES0; by sequence model)
- Mycobacterium marinum (strain ATCC BAA-535 / M): mobA, Probable molybdenum cofactor guanylyltransferase (B2HNF8; by sequence model)
- Mycobacterium tuberculosis (strain ATCC 25177 / H37Ra): mobA, Probable molybdenum cofactor guanylyltransferase (A5U5E9; by sequence model)
- Mycobacterium tuberculosis (strain ATCC 25618 / H37Rv): mobA, Probable molybdenum cofactor guanylyltransferase (P9WJQ9; by sequence model)
- Mycobacterium tuberculosis (strain CDC 1551 / Oshkosh): mobA, Probable molybdenum cofactor guanylyltransferase (P9WJQ8; by sequence model)
- Mycobacterium ulcerans (strain Agy99): mobA, Probable molybdenum cofactor guanylyltransferase (A0PU27; by sequence model)
- Mycolicibacterium paratuberculosis (strain ATCC BAA-968 / K-10) (Mycobacterium paratuberculosis): mobA, Probable molybdenum cofactor guanylyltransferase (Q73XN4; by sequence model)
- Mycolicibacterium vanbaalenii (strain DSM 7251 / JCM 13017 / BCRC 16820 / KCTC 9966 / NRRL B-24157 / PYR-1) (Mycobacterium vanbaalenii): mobA, Probable molybdenum cofactor guanylyltransferase (A1TC40; by sequence model)
- Natranaerobius thermophilus (strain ATCC BAA-1301 / DSM 18059 / JW/NM-WN-LF): mobA, Probable molybdenum cofactor guanylyltransferase (B2A242; by sequence model)
- Natronomonas pharaonis (strain ATCC 35678 / DSM 2160 / CIP 103997 / JCM 8858 / NBRC 14720 / NCIMB 2260 / Gabara) (Halobacterium pharaonis): mobA, Probable molybdenum cofactor guanylyltransferase (Q3IRT2; by sequence model)
- Neisseria meningitidis serogroup A / serotype 4A (strain DSM 15465 / Z2491): mobA, Molybdenum cofactor guanylyltransferase (Q9JUA5; by sequence model)
- Neisseria meningitidis serogroup B (strain ATCC BAA-335 / MC58): mobA, Putative molybdenum cofactor guanylyltransferase (P58747; by sequence model)
- Neisseria meningitidis serogroup C / serotype 2a (strain ATCC 700532 / DSM 15464 / FAM18): mobA, Molybdenum cofactor guanylyltransferase (A1KU57; by sequence model)
- Nitrobacter hamburgensis (strain DSM 10229 / NCIMB 13809 / X14): mobA, Molybdenum cofactor guanylyltransferase (Q1QIS8; by sequence model)
- Nostoc sp. (strain PCC 7120 / SAG 25.82 / UTEX 2576): mobA, Probable molybdenum cofactor guanylyltransferase (Q8YY90; by sequence model)
- Opitutus terrae (strain DSM 11246 / JCM 15787 / PB90-1): mobA, Probable molybdenum cofactor guanylyltransferase (B1ZVU0; by sequence model)
- Pasteurella multocida (strain Pm70): mobA, Molybdenum cofactor guanylyltransferase (P57971; by sequence model)
- Pelotomaculum thermopropionicum (strain DSM 13744 / JCM 10971 / SI): mobA, Probable molybdenum cofactor guanylyltransferase (A5D369; by sequence model)
- Peptoclostridium acidaminophilum (Eubacterium acidaminophilum): mobA, Probable molybdenum cofactor guanylyltransferase (Q93SF3; by sequence model)
- Photobacterium profundum (strain SS9): mobA, Molybdenum cofactor guanylyltransferase (Q6LQY0; by sequence model)
- Polynucleobacter asymbioticus (strain DSM 18221 / CIP 109841 / QLW-P1DMWA-1) (Polynucleobacter necessarius subsp. asymbioticus): mobA, Molybdenum cofactor guanylyltransferase (A4SVU3; by sequence model)
- Pseudomonas aeruginosa (strain ATCC 15692 / DSM 22644 / CIP 104116 / JCM 14847 / LMG 12228 / 1C / PRS 101 / PAO1): mobA, Molybdenum cofactor guanylyltransferase (O68799; by sequence model)
- Pseudomonas aeruginosa (strain LESB58): mobA, Molybdenum cofactor guanylyltransferase (B7UXN9; by sequence model)
- Pseudomonas aeruginosa (strain UCBPP-PA14): mobA, Molybdenum cofactor guanylyltransferase (Q02PJ4; by sequence model)
- Pseudomonas entomophila (strain DSM 28517 / CCUG 61470 / CECT 7985 / L48): mobA, Molybdenum cofactor guanylyltransferase (Q1I9D2; by sequence model)
- Pseudomonas fluorescens (strain Pf0-1): mobA, Molybdenum cofactor guanylyltransferase (Q3K955; by sequence model)
- Pseudomonas fluorescens (strain SBW25): mobA, Molybdenum cofactor guanylyltransferase (C3K7L4; by sequence model)
- Pseudomonas paraeruginosa (strain DSM 24068 / PA7) (Pseudomonas aeruginosa (strain PA7)): mobA, Molybdenum cofactor guanylyltransferase (A6V365; by sequence model)
- Pseudomonas putida (Arthrobacter siderocapsulatus): mobA, Molybdenum cofactor guanylyltransferase (Q9WWW0; by sequence model)
- Pseudomonas putida (strain ATCC 47054 / DSM 6125 / CFBP 8728 / NCIMB 11950 / KT2440): mobA, Molybdenum cofactor guanylyltransferase (Q88HA3; by sequence model)
- Pseudomonas putida (strain ATCC 700007 / DSM 6899 / JCM 31910 / BCRC 17059 / LMG 24140 / F1): mobA, Molybdenum cofactor guanylyltransferase (A5W2U1; by sequence model)
- Pseudomonas putida (strain GB-1): mobA, Molybdenum cofactor guanylyltransferase (B0KQW4; by sequence model)
- Pseudomonas savastanoi pv. phaseolicola (strain 1448A / Race 6) (Pseudomonas syringae pv. phaseolicola (strain 1448A / Race 6)): mobA, Molybdenum cofactor guanylyltransferase (Q48JU8; by sequence model)
- Pseudomonas syringae pv. syringae (strain B728a): mobA, Molybdenum cofactor guanylyltransferase (Q4ZUJ4; by sequence model)
- Pseudomonas syringae pv. tomato (strain ATCC BAA-871 / DC3000): mobA, Molybdenum cofactor guanylyltransferase (Q883K6; by sequence model)
- Pyrococcus abyssi (strain GE5 / Orsay): mobA, Probable molybdenum cofactor guanylyltransferase (Q9V0D0; by sequence model)
- Pyrococcus furiosus (strain ATCC 43587 / DSM 3638 / JCM 8422 / Vc1): mobA, Probable molybdenum cofactor guanylyltransferase (Q8U354; by sequence model)
- Pyrococcus horikoshii (strain ATCC 700860 / DSM 12428 / JCM 9974 / NBRC 100139 / OT-3): mobA, Probable molybdenum cofactor guanylyltransferase (O58708; by sequence model)
- Ralstonia nicotianae (strain ATCC BAA-1114 / GMI1000) (Ralstonia solanacearum): mobA, Molybdenum cofactor guanylyltransferase (Q8Y0K5; by sequence model)
- Ralstonia pickettii (strain 12J): mobA, Molybdenum cofactor guanylyltransferase (B2U956; by sequence model)
- Rhizobium johnstonii (strain DSM 114642 / LMG 32736 / 3841) (Rhizobium leguminosarum bv. viciae): mobA, Molybdenum cofactor guanylyltransferase (Q1MFQ6; by sequence model)
- Rhizobium leguminosarum bv. trifolii (strain WSM2304): mobA, Molybdenum cofactor guanylyltransferase (B5ZS84; by sequence model)
- Rhizobium meliloti (strain 1021) (Ensifer meliloti) (Sinorhizobium meliloti): mobA, Molybdenum cofactor guanylyltransferase (Q92PB2; by sequence model)
- Rhizobium rhizogenes (strain K84 / ATCC BAA-868) (Agrobacterium radiobacter): mobA, Molybdenum cofactor guanylyltransferase (B9JFZ4; by sequence model)
- Rhodobacter capsulatus (Rhodopseudomonas capsulata): mobA, Molybdenum cofactor guanylyltransferase (Q9X7K0; by sequence model)
- Rhodopirellula baltica (strain DSM 10527 / NCIMB 13988 / SH1): mobA, Probable molybdenum cofactor guanylyltransferase (Q7UYZ6; by sequence model)
- Rhodopseudomonas palustris (strain BisB5): mobA, Molybdenum cofactor guanylyltransferase (Q133M2; by sequence model)
- Rhodopseudomonas palustris (strain HaA2): mobA, Molybdenum cofactor guanylyltransferase (Q2IYY0; by sequence model)
- Salmonella typhi: mobA, Molybdenum cofactor guanylyltransferase (Q8Z2R9; by sequence model)
- Salmonella typhimurium (strain LT2 / SGSC1412 / ATCC 700720): mobA, Molybdenum cofactor guanylyltransferase (Q8ZKU9; by sequence model)
- Serratia proteamaculans (strain 568): mobA, Molybdenum cofactor guanylyltransferase (A8GLJ4; by sequence model)
- Shewanella amazonensis (strain ATCC BAA-1098 / SB2B): mobA, Molybdenum cofactor guanylyltransferase (A1S1S7; by sequence model)
- Shewanella baltica (strain OS155 / ATCC BAA-1091): mobA, Molybdenum cofactor guanylyltransferase (A3CYQ1; by sequence model)
- Shewanella baltica (strain OS185): mobA, Molybdenum cofactor guanylyltransferase (A6WUE5; by sequence model)
- Shewanella baltica (strain OS195): mobA, Molybdenum cofactor guanylyltransferase (A9KW43; by sequence model)
- Shewanella baltica (strain OS223): mobA, Molybdenum cofactor guanylyltransferase (B8EDQ5; by sequence model)
- Shewanella frigidimarina (strain NCIMB 400): mobA, Molybdenum cofactor guanylyltransferase (Q07W69; by sequence model)
- Shewanella halifaxensis (strain HAW-EB4): mobA, Molybdenum cofactor guanylyltransferase (B0TN10; by sequence model)
- Shewanella loihica (strain ATCC BAA-1088 / PV-4): mobA, Molybdenum cofactor guanylyltransferase (A3QJA4; by sequence model)
- Shewanella oneidensis (strain ATCC 700550 / JCM 31522 / CIP 106686 / LMG 19005 / NCIMB 14063 / MR-1): mobA, Molybdenum cofactor guanylyltransferase (Q8E8E3; by sequence model)
- Shewanella pealeana (strain ATCC 700345 / ANG-SQ1): mobA, Molybdenum cofactor guanylyltransferase (A8HA20; by sequence model)
- Shewanella piezotolerans (strain WP3 / JCM 13877): mobA, Molybdenum cofactor guanylyltransferase (B8CVC1; by sequence model)
- Shewanella putrefaciens (strain CN-32 / ATCC BAA-453): mobA, Molybdenum cofactor guanylyltransferase (A4YCA5; by sequence model)
- Shewanella sediminis (strain HAW-EB3): mobA, Molybdenum cofactor guanylyltransferase (A8FPG1; by sequence model)
- Shewanella sp. (strain ANA-3): mobA, Molybdenum cofactor guanylyltransferase (A0L2M8; by sequence model)
- Shewanella sp. (strain MR-4): mobA, Molybdenum cofactor guanylyltransferase (Q0HDC7; by sequence model)
- Shewanella sp. (strain MR-7): mobA, Molybdenum cofactor guanylyltransferase (Q0HPK8; by sequence model)
- Shewanella sp. (strain W3-18-1): mobA, Molybdenum cofactor guanylyltransferase (A1RE29; by sequence model)
- Shewanella woodyi (strain ATCC 51908 / MS32): mobA, Molybdenum cofactor guanylyltransferase (B1KL44; by sequence model)
- Sinorhizobium fredii (strain NBRC 101917 / NGR234): mobA, Molybdenum cofactor guanylyltransferase (C3MDF9; by sequence model)
- Staphylococcus aureus (strain COL): mobA, Probable molybdenum cofactor guanylyltransferase (Q5HDT8; by sequence model)
- Staphylococcus aureus (strain JH1): mobA, Probable molybdenum cofactor guanylyltransferase (A6U3Z3; by sequence model)
- Staphylococcus aureus (strain JH9): mobA, Probable molybdenum cofactor guanylyltransferase (A5IV51; by sequence model)
- Staphylococcus aureus (strain MRSA252): mobA, Probable molybdenum cofactor guanylyltransferase (Q6GEG5; by sequence model)
- Staphylococcus aureus (strain MSSA476): mobA, Probable molybdenum cofactor guanylyltransferase (Q6G753; by sequence model)
- Staphylococcus aureus (strain MW2): mobA, Probable molybdenum cofactor guanylyltransferase (Q8NVA4; by sequence model)
- Staphylococcus aureus (strain Mu3 / ATCC 700698): mobA, Probable molybdenum cofactor guanylyltransferase (A7X5J2; by sequence model)
- Staphylococcus aureus (strain Mu50 / ATCC 700699): mobA, Probable molybdenum cofactor guanylyltransferase (P65404; by sequence model)
- Staphylococcus aureus (strain N315): mobA, Probable molybdenum cofactor guanylyltransferase (P65405; by sequence model)
- Staphylococcus aureus (strain NCTC 8325 / PS 47): mobA, Probable molybdenum cofactor guanylyltransferase (Q2FVY4; by sequence model)
- Staphylococcus aureus (strain Newman): mobA, Probable molybdenum cofactor guanylyltransferase (A6QJA9; by sequence model)
- Staphylococcus aureus (strain USA300 / TCH1516): mobA, Probable molybdenum cofactor guanylyltransferase (A8Z367; by sequence model)
- Staphylococcus aureus (strain USA300): mobA, Probable molybdenum cofactor guanylyltransferase (Q2FEM3; by sequence model)
- Staphylococcus aureus (strain bovine RF122 / ET3-1): mobA, Probable molybdenum cofactor guanylyltransferase (Q2YYS7; by sequence model)
- Staphylococcus carnosus (strain TM300): mobA, Probable molybdenum cofactor guanylyltransferase (Q9ZIM7; by sequence model)
- Staphylococcus epidermidis (strain ATCC 12228 / FDA PCI 1200): mobA, Probable molybdenum cofactor guanylyltransferase (Q8CNE5; by sequence model)
- Staphylococcus epidermidis (strain ATCC 35984 / DSM 28319 / BCRC 17069 / CCUG 31568 / BM 3577 / RP62A): mobA, Probable molybdenum cofactor guanylyltransferase (Q5HLY0; by sequence model)
- Staphylococcus haemolyticus (strain JCSC1435): mobA, Probable molybdenum cofactor guanylyltransferase (Q4L8D3; by sequence model)
- Staphylococcus saprophyticus subsp. saprophyticus (strain ATCC 15305 / DSM 20229 / NCIMB 8711 / NCTC 7292 / S-41): mobA, Probable molybdenum cofactor guanylyltransferase (Q49ZI7; by sequence model)
- Sulfurimonas denitrificans (strain ATCC 33889 / DSM 1251) (Thiomicrospira denitrificans (strain ATCC 33889 / DSM 1251)): mobA, Molybdenum cofactor guanylyltransferase (Q30NY8; by sequence model)
- Synechococcus elongatus (strain ATCC 33912 / PCC 7942 / FACHB-805) (Anacystis nidulans R2): mobA, Probable molybdenum cofactor guanylyltransferase (O06866; by sequence model)
- Synechococcus sp. (strain ATCC 27144 / PCC 6301 / SAUG 1402/1) (Anacystis nidulans): mobA, Probable molybdenum cofactor guanylyltransferase (Q5N568; by sequence model)
- Synechocystis sp. (strain ATCC 27184 / PCC 6803 / Kazusa): moaC/mobA, Molybdenum cofactor biosynthesis bifunctional protein (Q55370)
- Syntrophotalea carbinolica (strain DSM 2380 / NBRC 103641 / GraBd1) (Pelobacter carbinolicus): mobA, Molybdenum cofactor guanylyltransferase (Q3A3H7; by sequence model)
- Thermococcus gammatolerans (strain DSM 15229 / JCM 11827 / EJ3): mobA, Probable molybdenum cofactor guanylyltransferase (C5A3C9; by sequence model)
- Thermococcus kodakarensis (strain ATCC BAA-918 / JCM 12380 / KOD1) (Pyrococcus kodakaraensis (strain KOD1)): mobA, Probable molybdenum cofactor guanylyltransferase (Q5JIH9; by sequence model)
- Thermococcus sibiricus (strain DSM 12597 / MM 739): mobA, Probable molybdenum cofactor guanylyltransferase (C6A2P7; by sequence model)
- Trichormus variabilis (strain ATCC 29413 / PCC 7937) (Anabaena variabilis): mobA, Probable molybdenum cofactor guanylyltransferase (Q3MFS2; by sequence model)
- Vibrio atlanticus (strain LGP32) (Vibrio splendidus (strain Mel32)): mobA, Molybdenum cofactor guanylyltransferase (B7VNT9; by sequence model)
- Vibrio campbellii (strain ATCC BAA-1116): mobA, Molybdenum cofactor guanylyltransferase (A7N0T3; by sequence model)
- Vibrio cholerae serotype O1 (strain ATCC 39315 / El Tor Inaba N16961): mobA, Molybdenum cofactor guanylyltransferase (Q9KRV8; by sequence model)
- Vibrio parahaemolyticus serotype O3:K6 (strain RIMD 2210633): mobA, Molybdenum cofactor guanylyltransferase (Q87PK5; by sequence model)
- Vibrio vulnificus (strain CMCP6): mobA, Molybdenum cofactor guanylyltransferase (Q8D9M4; by sequence model)
- Vibrio vulnificus (strain YJ016): mobA, Molybdenum cofactor guanylyltransferase (Q7MKR2; by sequence model)
- Xanthomonas euvesicatoria pv. vesicatoria (strain 85-10) (Xanthomonas campestris pv. vesicatoria): mobA, Molybdenum cofactor guanylyltransferase (Q3BTU8; by sequence model)
- Yersinia pestis: mobA, Molybdenum cofactor guanylyltransferase (Q8ZJS4; by sequence model)
- Yersinia pestis (strain Pestoides F): mobA, Molybdenum cofactor guanylyltransferase (A4TSH1; by sequence model)
- Yersinia pestis bv. Antiqua (strain Angola): mobA, Molybdenum cofactor guanylyltransferase (A9QYH5; by sequence model)
- Yersinia pestis bv. Antiqua (strain Antiqua): mobA, Molybdenum cofactor guanylyltransferase (Q1C231; by sequence model)
- Yersinia pestis bv. Antiqua (strain Nepal516): mobA, Molybdenum cofactor guanylyltransferase (Q1CN57; by sequence model)
- Yersinia pseudotuberculosis serotype IB (strain PB1/+): mobA, Molybdenum cofactor guanylyltransferase (B2JYK0; by sequence model)
- Yersinia pseudotuberculosis serotype O:1b (strain IP 31758): mobA, Molybdenum cofactor guanylyltransferase (A7FCP0; by sequence model)
- Yersinia pseudotuberculosis serotype O:3 (strain YPIII): mobA, Molybdenum cofactor guanylyltransferase (B1JR17; by sequence model)

Literature: PMID:10978347, PMID:12719427, PMID:10978348
